Reaction: glycochenodeoxycholate amidohydrolase
KEGG reaction R03975

Equation:
Glycochenodeoxycholate + H2O <=> Chenodeoxycholate + Glycine

Compounds:
- H2O (C00001, H2O)
- Glycine (C00037, C2H5NO2)
- Chenodeoxycholate (C02528, C24H40O4)
- Glycochenodeoxycholate (C05466, C26H43NO5)

Substrate-product pairs:
- Chenodeoxycholate / Glycochenodeoxycholate (RC00090)
- Glycine / Glycochenodeoxycholate (RC00096)

Pathways:
- Primary bile acid biosynthesis (map00120)

Enzymes:
- choloylglycine hydrolase (EC 3.5.1.24)

Orthologs:
- choloylglycine hydrolase (cbh, bsh, K01442)
